Possible Homo sapiens genes, matched automatically to the figure's text: ACACA, PRKAG1, CHPT1, PRKAB2, PCK2, ADIPOQ, SLC2A2, CRTC2, ACACB, PRKAB1, PRKAG2, PRKAA2, PRKAA1, PRKAG3

Caption: Activation of AMPK leads to the inhibition of cholesterol synthesis by the phopshorylation of HMG-CoA reductase. By inhibiting ACC and activating MCD, AMPK increases fatty acid oxidation via the regulation of malonyl CoA levels, which is both a critical precursor for biosynthesis of fatty acids and a potent inhibitor of CPT-1, the shuttle that controls the transfer of LCACoA into the mitochondria. AMPK inhibits hepatic glucose production via the phosphorylation of TORC2 and inhibition gene expression for key gluconeogenic enzymes, G6Pase and PEPCK, and for the transcriptional co-activator PGC-1α. ACC, acetyl-CoA carboxylase; AMPK, AMP-activated protein kinase; CPT1-α, carnitine palmitoyl transferase-1; G6Pase, glucose-6-phosphatase; LCACoA, Long Chain acyl CoAs; MCD, malonyl-CoA decarboxylase; PEPCK, phosphoenolpyruvate carboxykinase; PGC1α, PPARγ co-activator 1α; TORC2, transducer of regulated CREB activity 2.
Paper: Targeting the AMPK pathway for the treatment of Type 2 diabetes. Benoît Viollet, et al. Front Biosci (Landmark Ed). ;14:3380-3400. PMC2677695, F4
Pathway figure: Targeting the AMPK pathway for the treatment of Type 2 diabetes
